Selenocysteinyl-tRNA(Sec) biosynthesis in Leuconostoc citreum (strain KM20)

Class: Aminoacyl-tRNA biosynthesis

Sub-pathway: L-seryl-tRNA(Sec) from L-serine and tRNA(Sec)
Step 1 of 1: Serine--tRNA ligase, gene serS (LCK_01609), UniProt B1MW28, EC 6.1.1.11
  tRNA(Ser) + L-serine + ATP = L-seryl-tRNA(Ser) + AMP + diphosphate + H(+) [RHEA:12292]
  tRNA(Sec) + L-serine + ATP = L-seryl-tRNA(Sec) + AMP + diphosphate + H(+) [RHEA:42580]
  Location: Cytoplasm
  Evidence for the pathway: by sequence model
